Dianhydrogalactitol
Mus musculus, Comparative Toxicogenomics Database, MeSH D003961

Effects on cell and tissue processes:
- Irinotecan promotes the reaction [Dianhydrogalactitol results in increased cell death], in Prostate, Cell Line, Tumor (PMID 32709853)
